MNXR115456: reaction in the MetaNetX namespace

Reaction: C-terminal proteinogenic amino-acid residue + L-arginine = a [peptide]-with a C-terminal L-arginine + H2O
Mass and charge balanced.
EC numbers: 3.4.16.6 (carboxypeptidase D); 3.4.17.10 (carboxypeptidase E); 3.4.17.12 (carboxypeptidase M); 3.4.17.2 (carboxypeptidase B); 3.4.17.20 (carboxypeptidase U); 3.4.17.22 (metallocarboxypeptidase D)

The same reaction in each source database:
- MetaCyc 3.4.17.12-RXN: a [peptide]-with a C-terminal L-arginine + H2O => a peptide + L-arginine
